Organism: Bacillus subtilis (strain 168)

Sub-pathway: D-glyceraldehyde 3-phosphate and pyruvate from 2-dehydro-3-deoxy-D-gluconate
Step 1 of 2: 2-dehydro-3-deoxygluconokinase, gene kdgK (BSU22110), UniProt P50845, EC 2.7.1.45
  2-dehydro-3-deoxy-D-gluconate + ATP = 2-dehydro-3-deoxy-6-phospho-D-gluconate + ADP + H(+) [RHEA:14797]
  Function: Catalyzes the phosphorylation of 2-keto-3-deoxygluconate (KDG) to produce 2-keto-3-deoxy-6-phosphogluconate (KDPG).
Step 2 of 2: 2-dehydro-3-deoxy-phosphogluconate aldolase, gene kdgA (BSU22100), UniProt P50846, EC 4.1.2.14
  2-dehydro-3-deoxy-6-phospho-D-gluconate = D-glyceraldehyde 3-phosphate + pyruvate [RHEA:17089]
  Location: Cytoplasm

Pathway: 2-dehydro-3-deoxy-D-gluconate degradation (carbohydrate acid metabolism) in Bacillus subtilis (strain 168).
